Possible Homo sapiens genes, matched automatically to the figure's text: APC, SFRP2, HES1, DKK2, GSK3B, NOTCH2, DUSP2, CTNNB1, RUNX2

Caption: MiR-548, miR-27, miR-346, miR-218, miR-34a, miR-21, miR-22 and miR-29b promote the osteogenic differentiation of mesenchymal stem cells through Wnt/catenin, Notch, TNF-α, TGF-β/BMP signaling pathways. miR, microRNA; PPAR-γ, peroxisome proliferator-activated receptor-γ; GSK-3β, glycogen synthase kinase-3β; Spry1, sprouty homolog 1; HDAC, histone deacetylase; DUSP2, dual specificity phosphatase 2; APC, adenomatous polyposis coli; SFRP2, secreted frizzled-related protein 2; DKK2, dickkopf WNT signaling pathway inhibitor 2; TCF, transcription factor; Runx2, runt-related transcription factor 2; OPN, osteopontin; OCN, osteocalcin; TNF-α, tumor necrosis factor-α; TGF-β, transforming growth factor-β; BMP, bone morphogenetic protein.
Paper: MicroRNAs regulate signaling pathways in osteogenic differentiation of mesenchymal stem cells (Review). SHUPING PENG, et al. Mol Med Rep. 2016 Jul;14(1):623-629. PMC4918597, F2
Pathway figure: MiR-548, miR-27, miR-346, miR-218, miR-34a, miR-21, miR-22 and miR-29b promote the osteogenic differentiation of mesenchymal stem cells through Wnt/catenin, Notch, TNFA, TGFB/BMP signaling pathways
